A glycan

## Properties
  Mass: 2862.6 (Asn)
  Composition: (Gal)3 (GlcNAc)5 (Man)3 (Neu5Ac)3 (Asn)1

The glycan described above: (Gal)3 (GlcNAc)5 (Man)3 (Neu5Ac)3 (Asn)1
KEGG glycan G10725
